RHEA:75883: NAD(+) = ADP-1-deoxy-1,O(4)-didehydro-D-ribose + nicotinamide

Left side:
- NAD(+) [NAD(1−)]: CHEBI:57540; formula C21H26N7O14P2, charge -1; SMILES NC(=O)c1ccc[n+]([C@@H]2O[C@H](COP(=O)([O-])OP(=O)([O-])OC[C@H]3O[C@@H](n4cnc5c(N)ncnc54)[C@H](O)[C@@H]3O)[C@@H](O)[C@H]2O)c1
Right side:
- ADP-1-deoxy-1,O(4)-didehydro-D-ribose [ADP-1-deoxy-O-didehydro-ribofuranosylium(1−)]: CHEBI:194486; formula C15H20N5O13P2, charge -1; SMILES Nc1ncnc2c1ncn2[C@@H]1O[C@H](COP(=O)([O-])OP(=O)([O-])OC[C@H]2[O+]=C[C@H](O)[C@@H]2O)[C@@H](O)[C@H]1O
- nicotinamide: CHEBI:17154; formula C6H6N2O, charge 0; SMILES NC(=O)c1cccnc1
Reaction SMILES (left to right): NC(=O)C1=CC=C[N+]([C@@H]2O[C@H](COP(=O)([O-])OP(=O)([O-])OC[C@H]3O[C@@H](N4C=NC5=C4N=CN=C5N)[C@H](O)[C@@H]3O)[C@@H](O)[C@H]2O)=C1>>NC1=C2/N=C\N([C@@H]3O[C@H](COP(=O)([O-])OP(=O)([O-])OC[C@H]4[O+]=C[C@H](O)[C@@H]4O)[C@@H](O)[C@H]3O)C2=NC=N1.NC(=O)C1=CC=CN=C1
Status: approved, chemically balanced.
Gene Ontology function: GO:0140740 ADP-riboxanase-[protein] activity
Comment: RHEA:75883 part of RHEA:69500

Literature: PMID:36423631
